# petosemtamab
Type: antibody

Targets:
epidermal growth factor receptor [EGFR] (antibody, binding; pKd 9.7; human; PMID 35469014)
LGR5 [LGR5] (antibody, binding; pKd 9.2; human; PMID 35469014)